Langerin+ Dendritic Cells in Cutaneous Fibrosis: The TGFB1 Signaling Axis
Langerin+ Dendritic Cells in Cutaneous Fibrosis: The TGF-β1 Signaling Axis. Xiong Lv, et al. Clin Cosmet Investig Dermatol. 2025;18(NA). PMC12577474, F1

Integrated schematic of canonical TGF-β/Smad and mechanotransduction-driven YAP/TAZ signaling in dermal fibroblasts under the control of an epithelial αvβ6/αvβ8–TGF-β1 gate active TGF-β1 engages TβRI/II to phosphorylate Smad2/3 (purple pathway), while extracellular matrix (ECM) stiffness and integrin ligation activate FAK–RhoA–ROCK, resulting in dephosphorylated YAP/TAZ nuclear translocation (pink pathway). Nuclear Smad2/3 and YAP/TAZ cooperate with TEAD to up-regulate profibrotic genes (eg, COL1A1, ACTA2, CTGF) and suppress SMAD7, establishing a positive feedback loop that further stiffens the ECM. Pharmacologic inhibitors targeting critical nodes – ALK5 inhibitor (a), verteporfin (b), and LOX inhibitor (c) – are indicated in red italics. Dashed grey lines represent mechanotransductive links; the Orange circular arrow depicts the feed-forward loop to ECM stiffness

Text mining of the figure suggests these Homo sapiens genes: RHOA, ACTA2, LOX
